RHEA:11224: D-alanine--D-alanine ligase (part 2 of 2)

Enzyme classification: EC 6.3.2.4, D-alanine--D-alanine ligase
Equation: 2 D-alanine + ATP = D-alanyl-D-alanine + ADP + phosphate + H(+)
Left side:
- 2 x D-alanine [D-alanine zwitterion]: CHEBI:57416; formula C3H7NO2, charge 0; SMILES C[C@@H]([NH3+])C(=O)[O-]
- ATP [ATP(4−)]: CHEBI:30616; formula C10H12N5O13P3, charge -4; SMILES Nc1ncnc2c1ncn2[C@@H]1O[C@H](COP(=O)([O-])OP(=O)([O-])OP(=O)([O-])[O-])[C@@H](O)[C@H]1O
Right side:
- D-alanyl-D-alanine [D-alanyl-D-alanine zwitterion]: CHEBI:57822; formula C6H12N2O3, charge 0; SMILES C[C@@H]([NH3+])C(=O)N[C@H](C)C(=O)[O-]
- ADP [ADP(3−)]: CHEBI:456216; formula C10H12N5O10P2, charge -3; SMILES Nc1ncnc2c1ncn2[C@@H]1O[C@H](COP(=O)([O-])OP(=O)([O-])[O-])[C@@H](O)[C@H]1O
- phosphate [hydrogenphosphate]: CHEBI:43474; formula HO4P, charge -2; SMILES O=P([O-])([O-])O
- H(+) [hydron]: CHEBI:15378; formula H, charge 1; SMILES [H+]
Reaction SMILES (left to right): C[C@@H]([NH3+])C(=O)[O-].C[C@@H]([NH3+])C(=O)[O-].NC1=NC=NC2=C1N=CN2[C@@H]1O[C@H](COP(=O)([O-])OP(=O)([O-])OP(=O)([O-])[O-])[C@@H](O)[C@H]1O>>C[C@@H]([NH3+])C(=O)N[C@H](C)C(=O)[O-].NC1=NC=NC2=C1N=CN2[C@@H]1O[C@H](COP(=O)([O-])OP(=O)([O-])[O-])[C@@H](O)[C@H]1O.O=P([O-])([O-])O.[H+]
Status: approved, chemically balanced.
Gene Ontology function: GO:0008716 D-alanine-D-alanine ligase activity
Cross-references: EcoCyc DALADALALIG-RXN; MetaCyc DALADALALIG-RXN; KEGG R01150

- Listeria monocytogenes serovar 1/2a (strain ATCC BAA-679 / EGD-e): ddl, D-alanine--D-alanine ligase (Q8Y8P1; by sequence model)
- Listeria welshimeri serovar 6b (strain ATCC 35897 / DSM 20650 / CCUG 15529 / CIP 8149 / NCTC 11857 / SLCC 5334 / V8): ddl, D-alanine--D-alanine ligase (A0AGY4; by sequence model)
- Macrococcoides caseolyticum (strain JCSC5402) (Macrococcus caseolyticus): ddl, D-alanine--D-alanine ligase (B9E8D0; by sequence model)
- Magnetococcus marinus (strain ATCC BAA-1437 / JCM 17883 / MC-1): ddl, D-alanine--D-alanine ligase (A0L5M8; by sequence model)
- Mannheimia succiniciproducens (strain KCTC 0769BP / MBEL55E): ddl, D-alanine--D-alanine ligase (Q65RY9; by sequence model)
- Maricaulis maris (strain MCS10) (Caulobacter maris): ddl, D-alanine--D-alanine ligase (Q0AMX1; by sequence model)
- Maridesulfovibrio salexigens (strain ATCC 14822 / DSM 2638 / NCIMB 8403 / VKM B-1763) (Desulfovibrio salexigens): ddl, D-alanine--D-alanine ligase (C6C0B2; by sequence model)
- Marinobacter nauticus (strain ATCC 700491 / DSM 11845 / VT8) (Marinobacter aquaeolei): ddl, D-alanine--D-alanine ligase (A1U3F6; by sequence model)
- Marinomonas sp. (strain MWYL1): ddl, D-alanine--D-alanine ligase (A6VYJ6; by sequence model)
- Mesorhizobium japonicum (strain LMG 29417 / CECT 9101 / MAFF 303099) (Mesorhizobium loti (strain MAFF 303099)): ddlA, D-alanine--D-alanine ligase A (Q98JS0; by sequence model); ddlB, D-alanine--D-alanine ligase B (Q98KB6; by sequence model)
- Methylacidiphilum infernorum (isolate V4) (Methylokorus infernorum (strain V4)): ddl, D-alanine--D-alanine ligase (B3DVV9; by sequence model)
- Methylibium petroleiphilum (strain ATCC BAA-1232 / LMG 22953 / PM1): ddl, D-alanine--D-alanine ligase (A2SCY7; by sequence model)
- Methylobacillus flagellatus (strain ATCC 51484 / DSM 6875 / VKM B-1610 / KT): ddl, D-alanine--D-alanine ligase (Q1GZ04; by sequence model)
- Methylobacterium radiotolerans (strain ATCC 27329 / DSM 1819 / JCM 2831 / NBRC 15690 / NCIMB 10815 / 0-1): ddl, D-alanine--D-alanine ligase (B1LXZ1; by sequence model)
- Methylobacterium sp. (strain 4-46): ddl, D-alanine--D-alanine ligase (B0UB90; by sequence model)
- Methylocella silvestris (strain DSM 15510 / CIP 108128 / LMG 27833 / NCIMB 13906 / BL2): ddl, D-alanine--D-alanine ligase (B8ETM9; by sequence model)
- Methylococcus capsulatus (strain ATCC 33009 / NCIMB 11132 / Bath): ddl, D-alanine--D-alanine ligase (Q604W0; by sequence model)
- Methylorubrum extorquens (strain CM4 / NCIMB 13688) (Methylobacterium extorquens): ddl, D-alanine--D-alanine ligase (B7KSC6; by sequence model)
- Methylorubrum extorquens (strain PA1) (Methylobacterium extorquens): ddl, D-alanine--D-alanine ligase (A9VWV8; by sequence model)
- Methylorubrum populi (strain ATCC BAA-705 / NCIMB 13946 / BJ001) (Methylobacterium populi): ddl, D-alanine--D-alanine ligase (B1ZGP9; by sequence model)
- Microcystis aeruginosa (strain NIES-843 / IAM M-2473): ddl, D-alanine--D-alanine ligase (B0JHC1; by sequence model)
- Moorella thermoacetica (strain ATCC 39073 / JCM 9320): ddl, D-alanine--D-alanine ligase (Q2RJD5; by sequence model)
- Mycobacterium avium (strain 104): ddl, D-alanine--D-alanine ligase (A0QJB2; by sequence model)
- Mycobacterium bovis (strain ATCC BAA-935 / AF2122/97): ddl, D-alanine--D-alanine ligase (Q7TXH9; by sequence model)
- Mycobacterium bovis (strain BCG / Pasteur 1173P2): ddl, D-alanine--D-alanine ligase (A1KMX5; by sequence model)
- Mycobacterium leprae (strain TN): ddl, D-alanine--D-alanine ligase (Q9CBS0; by sequence model)
- Mycobacterium sp. (strain JLS): ddl, D-alanine--D-alanine ligase (A3PXS0; by sequence model)
- Mycobacterium sp. (strain KMS): ddl, D-alanine--D-alanine ligase (A1UEB6; by sequence model)
- Mycobacterium sp. (strain MCS): ddl, D-alanine--D-alanine ligase (Q1BAP6; by sequence model)
- Mycobacterium tuberculosis (strain ATCC 25177 / H37Ra): ddl, D-alanine--D-alanine ligase (A5U6Z2; by sequence model)
- Mycobacterium tuberculosis (strain CDC 1551 / Oshkosh): ddl, D-alanine--D-alanine ligase (P9WP30; by sequence model)
- Mycobacterium ulcerans (strain Agy99): ddl, D-alanine--D-alanine ligase (A0PQ03; by sequence model)
- Mycolicibacterium gilvum (strain PYR-GCK) (Mycobacterium gilvum (strain PYR-GCK)): ddl, D-alanine--D-alanine ligase (A4TE25; by sequence model)
- Mycolicibacterium paratuberculosis (strain ATCC BAA-968 / K-10) (Mycobacterium paratuberculosis): ddl, D-alanine--D-alanine ligase (Q73VJ4; by sequence model)
- Mycolicibacterium smegmatis (Mycobacterium smegmatis): ddl, D-alanine--D-alanine ligase (Q9ZGN0; by sequence model)
- Mycolicibacterium smegmatis (strain ATCC 700084 / mc(2)155) (Mycobacterium smegmatis): ddl, D-alanine--D-alanine ligase (A0QUZ7; by sequence model)
- Mycolicibacterium vanbaalenii (strain DSM 7251 / JCM 13017 / BCRC 16820 / KCTC 9966 / NRRL B-24157 / PYR-1) (Mycobacterium vanbaalenii): ddl, D-alanine--D-alanine ligase (A1T708; by sequence model)
- Natranaerobius thermophilus (strain ATCC BAA-1301 / DSM 18059 / JW/NM-WN-LF): ddl, D-alanine--D-alanine ligase (B2A2Z6; by sequence model)
- Neisseria gonorrhoeae (strain ATCC 700825 / FA 1090): ddl, D-alanine--D-alanine ligase (Q5F6M0; by sequence model)
- Neisseria gonorrhoeae (strain NCCP11945): ddl, D-alanine--D-alanine ligase (B4RQC3; by sequence model)
- Neisseria meningitidis serogroup A / serotype 4A (strain DSM 15465 / Z2491): ddl, D-alanine--D-alanine ligase (Q9JSZ9; by sequence model)
- Neisseria meningitidis serogroup B (strain ATCC BAA-335 / MC58): ddl, D-alanine--D-alanine ligase (Q9K0Y0; by sequence model)
- Neisseria meningitidis serogroup C / serotype 2a (strain ATCC 700532 / DSM 15464 / FAM18): ddl, D-alanine--D-alanine ligase (A1KVL1; by sequence model)
- Nitratidesulfovibrio vulgaris (strain ATCC 29579 / DSM 644 / CCUG 34227 / NCIMB 8303 / VKM B-1760 / Hildenborough) (Desulfovibrio vulgaris): ddl, D-alanine--D-alanine ligase (Q72F80; by sequence model)
- Nitratidesulfovibrio vulgaris (strain DP4) (Desulfovibrio vulgaris): ddl, D-alanine--D-alanine ligase (A1VGU5; by sequence model)
- Nitratiruptor sp. (strain SB155-2): ddl, D-alanine--D-alanine ligase (A6Q3Z7; by sequence model)
- Nitrosococcus oceani (strain ATCC 19707 / BCRC 17464 / JCM 30415 / NCIMB 11848 / C-107): ddl, D-alanine--D-alanine ligase (Q3J792; by sequence model)
- Nitrosomonas europaea (strain ATCC 19718 / CIP 103999 / KCTC 2705 / NBRC 14298): ddl, D-alanine--D-alanine ligase (Q82VS0; by sequence model)
- Nitrosomonas eutropha (strain DSM 101675 / C91 / Nm57): ddl, D-alanine--D-alanine ligase (Q0AJE4; by sequence model)
- Nitrosospira multiformis (strain ATCC 25196 / NCIMB 11849 / C 71): ddl, D-alanine--D-alanine ligase (Q2Y641; by sequence model)
- Nocardia farcinica (strain IFM 10152): ddl, D-alanine--D-alanine ligase (Q5YRY7; by sequence model)
- Nostoc punctiforme (strain ATCC 29133 / PCC 73102): ddl, D-alanine--D-alanine ligase (B2J0J6; by sequence model)
- Nostoc sp. (strain PCC 7120 / SAG 25.82 / UTEX 2576): ddl, D-alanine--D-alanine ligase (Q8YY71; by sequence model)
- Novosphingobium aromaticivorans (strain ATCC 700278 / DSM 12444 / CCUG 56034 / CIP 105152 / NBRC 16084 / F199): ddl, D-alanine--D-alanine ligase (Q2G992; by sequence model)
- Oceanobacillus iheyensis (strain DSM 14371 / CIP 107618 / JCM 11309 / KCTC 3954 / HTE831): ddl, D-alanine--D-alanine ligase (Q8ERJ6; by sequence model)
- Oenococcus oeni (strain ATCC BAA-331 / PSU-1): ddl, D-alanine--D-alanine ligase (Q04G13; by sequence model)
- Oleidesulfovibrio alaskensis (strain ATCC BAA-1058 / DSM 17464 / G20) (Desulfovibrio alaskensis): ddl, D-alanine--D-alanine ligase (Q316H9; by sequence model)
- Paenarthrobacter aurescens (strain TC1): ddl, D-alanine--D-alanine ligase (A1R7J5; by sequence model)
- Parabacteroides distasonis (strain ATCC 8503 / DSM 20701 / CIP 104284 / JCM 5825 / NCTC 11152): ddl, D-alanine--D-alanine ligase (A6LFD0; by sequence model)
- Paraburkholderia phymatum (strain DSM 17167 / CIP 108236 / LMG 21445 / STM815) (Burkholderia phymatum): ddl, D-alanine--D-alanine ligase (B2JHF8; by sequence model)
- Paraburkholderia phytofirmans (strain DSM 17436 / LMG 22146 / PsJN) (Burkholderia phytofirmans): ddl, D-alanine--D-alanine ligase (B2SYX3; by sequence model)
- Paraburkholderia xenovorans (strain LB400): ddl, D-alanine--D-alanine ligase (Q13TZ4; by sequence model)
- Paracidovorax citrulli (strain AAC00-1) (Acidovorax citrulli): ddl, D-alanine--D-alanine ligase (A1TKD3; by sequence model)
- Paramagnetospirillum magneticum (strain ATCC 700264 / AMB-1) (Magnetospirillum magneticum): ddl, D-alanine--D-alanine ligase (Q2W0H0; by sequence model)
- Parasynechococcus marenigrum (strain WH8102): ddl, D-alanine--D-alanine ligase (Q7U5Q9; by sequence model)
- Parvibaculum lavamentivorans (strain DS-1 / DSM 13023 / NCIMB 13966): ddl, D-alanine--D-alanine ligase (A7HVV0; by sequence model)
- Pasteurella multocida (strain Pm70): ddl, D-alanine--D-alanine ligase (P57819; by sequence model)
- Pectobacterium atrosepticum (strain SCRI 1043 / ATCC BAA-672) (Erwinia carotovora subsp. atroseptica): ddl, D-alanine--D-alanine ligase (Q6D0I5; by sequence model)
- Pectobacterium carotovorum subsp. carotovorum (strain PC1): ddl, D-alanine--D-alanine ligase (C6DEU1; by sequence model)
- Pediococcus pentosaceus (strain ATCC 25745 / CCUG 21536 / LMG 10740 / 183-1w): ddl, D-alanine--D-alanine ligase (Q03EM9; by sequence model)
- Pelagibacter ubique (strain HTCC1062): ddl, D-alanine--D-alanine ligase (Q4FPK8; by sequence model)
- Pelobacter propionicus (strain DSM 2379 / NBRC 103807 / OttBd1): ddl, D-alanine--D-alanine ligase (A1AU58; by sequence model)
- Pelodictyon phaeoclathratiforme (strain DSM 5477 / BU-1): ddl, D-alanine--D-alanine ligase (B4SAI2; by sequence model)
- Pelotomaculum thermopropionicum (strain DSM 13744 / JCM 10971 / SI): ddl, D-alanine--D-alanine ligase (A5D2F9; by sequence model)
- Petrotoga mobilis (strain DSM 10674 / SJ95): ddl, D-alanine--D-alanine ligase (A9BI46; by sequence model)
- Phocaeicola vulgatus (strain ATCC 8482 / DSM 1447 / JCM 5826 / CCUG 4940 / NBRC 14291 / NCTC 11154) (Bacteroides vulgatus): ddl, D-alanine--D-alanine ligase (A6KXU3; by sequence model)
- Photorhabdus laumondii subsp. laumondii (strain DSM 15139 / CIP 105565 / TT01) (Photorhabdus luminescens subsp. laumondii): ddl, D-alanine--D-alanine ligase (Q7N149; by sequence model)
- Picosynechococcus sp. (strain ATCC 27264 / PCC 7002 / PR-6) (Agmenellum quadruplicatum): ddl, D-alanine--D-alanine ligase (B1XNQ0; by sequence model)
- Polaromonas naphthalenivorans (strain CJ2): ddl, D-alanine--D-alanine ligase (A1VST4; by sequence model)
- Polaromonas sp. (strain JS666 / ATCC BAA-500): ddl, D-alanine--D-alanine ligase (Q12EL3; by sequence model)
- Polynucleobacter asymbioticus (strain DSM 18221 / CIP 109841 / QLW-P1DMWA-1) (Polynucleobacter necessarius subsp. asymbioticus): ddl, D-alanine--D-alanine ligase (A4SV76; by sequence model)
- Polynucleobacter necessarius subsp. necessarius (strain STIR1): ddl, D-alanine--D-alanine ligase (B1XT11; by sequence model)
- Porphyromonas gingivalis (strain ATCC 33277 / DSM 20709 / CIP 103683 / JCM 12257 / NCTC 11834 / 2561): ddl, D-alanine--D-alanine ligase (B2RIT4; by sequence model)
- Porphyromonas gingivalis (strain ATCC BAA-308 / W83): ddl, D-alanine--D-alanine ligase (Q7MWA2; by sequence model)
- Prochlorococcus marinus (strain AS9601): ddl, D-alanine--D-alanine ligase (A2BSM7; by sequence model)
- Prochlorococcus marinus (strain MIT 9215): ddl, D-alanine--D-alanine ligase (A8G6B7; by sequence model)
- Prochlorococcus marinus (strain MIT 9301): ddl, D-alanine--D-alanine ligase (A3PEE0; by sequence model)
- Prochlorococcus marinus (strain MIT 9303): ddl, D-alanine--D-alanine ligase (A2CB75; by sequence model)
- Prochlorococcus marinus (strain MIT 9312): ddl, D-alanine--D-alanine ligase (Q319I3; by sequence model)
- Prochlorococcus marinus (strain MIT 9313): ddl, D-alanine--D-alanine ligase (Q7V8L9; by sequence model)
- Prochlorococcus marinus (strain MIT 9515): ddl, D-alanine--D-alanine ligase (A2BY13; by sequence model)
- Prochlorococcus marinus (strain NATL1A): ddl, D-alanine--D-alanine ligase (A2C472; by sequence model)
- Prochlorococcus marinus (strain NATL2A): ddl, D-alanine--D-alanine ligase (Q46JG5; by sequence model)
- Prochlorococcus marinus (strain SARG / CCMP1375 / SS120): ddl, D-alanine--D-alanine ligase (Q7VAS4; by sequence model)
- Prochlorococcus marinus subsp. pastoris (strain CCMP1986 / NIES-2087 / MED4): ddl, D-alanine--D-alanine ligase (Q7V0F6; by sequence model)
- Prosthecochloris aestuarii (strain DSM 271 / SK 413): ddl, D-alanine--D-alanine ligase (B4S8W3; by sequence model)
- Proteus mirabilis (strain HI4320): ddl, D-alanine--D-alanine ligase (B4ETX3; by sequence model)
- Pseudarthrobacter chlorophenolicus (strain ATCC 700700 / DSM 12829 / CIP 107037 / JCM 12360 / KCTC 9906 / NCIMB 13794 / A6) (Arthrobacter chlorophenolicus): ddl, D-alanine--D-alanine ligase (B8HAC4; by sequence model)
- Pseudoalteromonas atlantica (strain T6c / ATCC BAA-1087): ddl, D-alanine--D-alanine ligase (Q15Q19; by sequence model)
- Pseudoalteromonas translucida (strain TAC 125): ddl, D-alanine--D-alanine ligase (Q3IFY2; by sequence model)
- Pseudomonas aeruginosa (strain ATCC 15692 / DSM 22644 / CIP 104116 / JCM 14847 / LMG 12228 / 1C / PRS 101 / PAO1): ddlA, D-alanine--D-alanine ligase A (Q9HWI0; by sequence model); ddlB, D-alanine--D-alanine ligase B (Q9LCT6; by sequence model)
- Pseudomonas entomophila (strain DSM 28517 / CCUG 61470 / CECT 7985 / L48): ddl, D-alanine--D-alanine ligase (Q1I5C0; by sequence model)
- Pseudomonas fluorescens (strain Pf0-1): ddl, D-alanine--D-alanine ligase (Q3K746; by sequence model)
- Pseudomonas putida (strain ATCC 47054 / DSM 6125 / CFBP 8728 / NCIMB 11950 / KT2440): ddlA, D-alanine--D-alanine ligase A (Q88EV6; by sequence model); ddlB, D-alanine--D-alanine ligase B (Q88N74; by sequence model)
- Pseudomonas putida (strain GB-1): ddl, D-alanine--D-alanine ligase (B0KFS4; by sequence model)
- Pseudomonas syringae pv. tomato (strain ATCC BAA-871 / DC3000): ddlB, D-alanine--D-alanine ligase B (Q87WY7; by sequence model); ddlA, D-alanine--D-alanine ligase A (Q87XJ6; by sequence model)
- Pseudothermotoga lettingae (strain ATCC BAA-301 / DSM 14385 / NBRC 107922 / TMO) (Thermotoga lettingae): ddl, D-alanine--D-alanine ligase (A8F8C8; by sequence model)
- Psychrobacter sp. (strain PRwf-1): ddl, D-alanine--D-alanine ligase (A5WCU0; by sequence model)
- Ralstonia nicotianae (strain ATCC BAA-1114 / GMI1000) (Ralstonia solanacearum): ddl, D-alanine--D-alanine ligase (Q8XVI9; by sequence model)
- Ralstonia pickettii (strain 12J): ddl, D-alanine--D-alanine ligase (B2UCX5; by sequence model)
- Rhizobium meliloti (strain 1021) (Ensifer meliloti) (Sinorhizobium meliloti): ddl, D-alanine--D-alanine ligase (Q92NM4; by sequence model)
- Rhizorhabdus wittichii (strain DSM 6014 / CCUG 31198 / JCM 15750 / NBRC 105917 / EY 4224 / RW1) (Sphingomonas wittichii): ddl, D-alanine--D-alanine ligase (A5VDC2; by sequence model)
- Rhodococcus erythropolis (strain PR4 / NBRC 100887): ddl, D-alanine--D-alanine ligase (C0ZXN9; by sequence model)
- Rhodococcus jostii (strain RHA1): ddl, D-alanine--D-alanine ligase (Q0S2F6; by sequence model)
- Rhodococcus opacus (strain B4): ddl, D-alanine--D-alanine ligase (C1B2N8; by sequence model)
- Rhodopseudomonas palustris (strain BisA53): ddl, D-alanine--D-alanine ligase (Q07PS7; by sequence model)
- Rhodopseudomonas palustris (strain BisB18): ddl, D-alanine--D-alanine ligase (Q211U3; by sequence model)
- Rhodospirillum rubrum (strain ATCC 11170 / ATH 1.1.1 / DSM 467 / LMG 4362 / NCIMB 8255 / S1): ddl, D-alanine--D-alanine ligase (Q2RVU7; by sequence model)
- Rickettsia africae (strain ESF-5): ddl, D-alanine--D-alanine ligase (C3PMU6; by sequence model)
- Rickettsia akari (strain Hartford): ddl, D-alanine--D-alanine ligase (A8GMP8; by sequence model)
- Rickettsia bellii (strain OSU 85-389): ddl, D-alanine--D-alanine ligase (A8GW96; by sequence model)
- Rickettsia bellii (strain RML369-C): ddl, D-alanine--D-alanine ligase (Q1RHX2; by sequence model)
- Rickettsia canadensis (strain McKiel): ddl, D-alanine--D-alanine ligase (A8EXZ8; by sequence model)
- Rickettsia conorii (strain ATCC VR-613 / Malish 7): ddl, D-alanine--D-alanine ligase (Q92IT7; by sequence model)
- Rickettsia felis (strain ATCC VR-1525 / URRWXCal2) (Rickettsia azadi): ddl, D-alanine--D-alanine ligase (Q4UKP1; by sequence model)
- Rickettsia massiliae (strain Mtu5): ddl, D-alanine--D-alanine ligase (A8F110; by sequence model)
- Rickettsia peacockii (strain Rustic): ddl, D-alanine--D-alanine ligase (C4K126; by sequence model)
- Rickettsia prowazekii (strain Madrid E): ddl, D-alanine--D-alanine ligase (Q9ZDS6; by sequence model)
- Rickettsia rickettsii (strain Iowa): ddl, D-alanine--D-alanine ligase (B0BWS2; by sequence model)
- Rickettsia rickettsii (strain Sheila Smith): ddl, D-alanine--D-alanine ligase (A8GRC1; by sequence model)
- Rickettsia typhi (strain ATCC VR-144 / Wilmington): ddl, D-alanine--D-alanine ligase (Q68XC0; by sequence model)
- Rippkaea orientalis (strain PCC 8801 / RF-1) (Cyanothece sp. (strain PCC 8801)): ddl, D-alanine--D-alanine ligase (B7JZB2; by sequence model)
- Roseobacter denitrificans (strain ATCC 33942 / OCh 114) (Erythrobacter sp. (strain OCh 114)) (Roseobacter denitrificans): ddl, D-alanine--D-alanine ligase (Q163J4; by sequence model)
- Ruegeria pomeroyi (strain ATCC 700808 / DSM 15171 / DSS-3) (Silicibacter pomeroyi): ddl, D-alanine--D-alanine ligase (Q5LU57; by sequence model)
- Ruegeria sp. (strain TM1040) (Silicibacter sp.): ddl, D-alanine--D-alanine ligase (Q1GIU7; by sequence model)
- Ruminiclostridium cellulolyticum (strain ATCC 35319 / DSM 5812 / JCM 6584 / H10) (Clostridium cellulolyticum): ddl, D-alanine--D-alanine ligase (B8I590; by sequence model)
- Ruthia magnifica subsp. Calyptogena magnifica: ddl, D-alanine--D-alanine ligase (A1AX29; by sequence model)
- Saccharophagus degradans (strain 2-40 / ATCC 43961 / DSM 17024): ddl, D-alanine--D-alanine ligase (Q21MG7; by sequence model)
- Salmonella paratyphi A (strain AKU_12601): ddl, D-alanine--D-alanine ligase (B5BLC4; by sequence model)
- Salmonella paratyphi A (strain ATCC 9150 / SARB42): ddl, D-alanine--D-alanine ligase (Q5PDC6; by sequence model)
- Salmonella typhi: ddlA, D-alanine--D-alanine ligase A (P0A1F1); ddlB, D-alanine--D-alanine ligase B (Q8Z9G7)
- Salmonella typhimurium (strain LT2 / SGSC1412 / ATCC 700720): ddlA, D-alanine--D-alanine ligase A (P0A1F0); ddlB, D-alanine--D-alanine ligase B (Q8ZRU1)
- Shewanella amazonensis (strain ATCC BAA-1098 / SB2B): ddl, D-alanine--D-alanine ligase (A1S6V2; by sequence model)
- Shewanella baltica (strain OS185): ddl, D-alanine--D-alanine ligase (A6WMZ6; by sequence model)
- Shewanella baltica (strain OS195): ddl, D-alanine--D-alanine ligase (A9L0H9; by sequence model)
- Shewanella baltica (strain OS223): ddl, D-alanine--D-alanine ligase (B8E569; by sequence model)
- Shewanella denitrificans (strain OS217 / ATCC BAA-1090 / DSM 15013): ddl, D-alanine--D-alanine ligase (Q12LP2; by sequence model)
- Shewanella frigidimarina (strain NCIMB 400): ddl, D-alanine--D-alanine ligase (Q080C3; by sequence model)
- Shewanella halifaxensis (strain HAW-EB4): ddl, D-alanine--D-alanine ligase (B0TRK1; by sequence model)
- Shewanella loihica (strain ATCC BAA-1088 / PV-4): ddl, D-alanine--D-alanine ligase (A3QEV1; by sequence model)
- Shewanella oneidensis (strain ATCC 700550 / JCM 31522 / CIP 106686 / LMG 19005 / NCIMB 14063 / MR-1): ddl, D-alanine--D-alanine ligase (Q8EEZ2; by sequence model)
- Shewanella pealeana (strain ATCC 700345 / ANG-SQ1): ddl, D-alanine--D-alanine ligase (A8H5A5; by sequence model)
- Shewanella piezotolerans (strain WP3 / JCM 13877): ddl, D-alanine--D-alanine ligase (B8CMV8; by sequence model)
- Shewanella putrefaciens (strain CN-32 / ATCC BAA-453): ddl, D-alanine--D-alanine ligase (A4Y6E2; by sequence model)
- Shewanella sediminis (strain HAW-EB3): ddl, D-alanine--D-alanine ligase (A8FUK8; by sequence model)
- Shewanella sp. (strain ANA-3): ddl, D-alanine--D-alanine ligase (A0KXL7; by sequence model)
- Shewanella sp. (strain MR-4): ddl, D-alanine--D-alanine ligase (Q0HIB5; by sequence model)
- Shewanella sp. (strain MR-7): ddl, D-alanine--D-alanine ligase (Q0HUL2; by sequence model)
- Shewanella sp. (strain W3-18-1): ddl, D-alanine--D-alanine ligase (A1RK54; by sequence model)
- Shewanella woodyi (strain ATCC 51908 / MS32): ddl, D-alanine--D-alanine ligase (B1KI99; by sequence model)
- Shigella flexneri: ddlA, D-alanine--D-alanine ligase A (P0A6K0); ddlB, D-alanine--D-alanine ligase B (Q83MF7; by sequence model)
- Shouchella clausii (strain KSM-K16) (Alkalihalobacillus clausii): ddl, D-alanine--D-alanine ligase (Q5WDW9; by sequence model)
- Sinorhizobium fredii (strain NBRC 101917 / NGR234): ddl, D-alanine--D-alanine ligase (C3MEM6; by sequence model)
- Sinorhizobium medicae (strain WSM419) (Ensifer medicae): ddl, D-alanine--D-alanine ligase (A6UB80; by sequence model)
- Sodalis glossinidius (strain morsitans): ddl, D-alanine--D-alanine ligase (Q2NUK1; by sequence model)
- Solibacter usitatus (strain Ellin6076): ddl, D-alanine--D-alanine ligase (Q023Q5; by sequence model)
- Solidesulfovibrio magneticus (strain ATCC 700980 / DSM 13731 / RS-1) (Desulfovibrio magneticus): ddl, D-alanine--D-alanine ligase (C4XRH9; by sequence model)
- Sphingopyxis alaskensis (strain DSM 13593 / LMG 18877 / RB2256) (Sphingomonas alaskensis): ddl, D-alanine--D-alanine ligase (Q1GRY2; by sequence model)
- Staphylococcus aureus (strain COL): ddl, D-alanine--D-alanine ligase (Q5HEB7; by sequence model)
- Staphylococcus aureus (strain JH1): ddl, D-alanine--D-alanine ligase (A6U3G9; by sequence model)
- Staphylococcus aureus (strain JH9): ddl, D-alanine--D-alanine ligase (A5IUM9; by sequence model)
- Staphylococcus aureus (strain MRSA252): ddl, D-alanine--D-alanine ligase (Q6GEZ1; by sequence model)
- Staphylococcus aureus (strain MSSA476): ddl, D-alanine--D-alanine ligase (Q6G7M7; by sequence model)
- Staphylococcus aureus (strain MW2): ddl, D-alanine--D-alanine ligase (Q8NVH8; by sequence model)
- Staphylococcus aureus (strain Mu3 / ATCC 700698): ddl, D-alanine--D-alanine ligase (A7X4R6; by sequence model)
- Staphylococcus aureus (strain Mu50 / ATCC 700699): ddl, D-alanine--D-alanine ligase (P63891; by sequence model)
- Staphylococcus aureus (strain N315): ddl, D-alanine--D-alanine ligase (P63892; by sequence model)
- Staphylococcus aureus (strain NCTC 8325 / PS 47): ddl, D-alanine--D-alanine ligase (Q2FWH3; by sequence model)
- Staphylococcus aureus (strain Newman): ddl, D-alanine--D-alanine ligase (A6QIS7; by sequence model)
- Staphylococcus aureus (strain USA300 / TCH1516): ddl, D-alanine--D-alanine ligase (A8Z4Y6; by sequence model)
- Staphylococcus aureus (strain USA300): ddl, D-alanine--D-alanine ligase (Q2FF43; by sequence model)
- Staphylococcus aureus (strain bovine RF122 / ET3-1): ddl, D-alanine--D-alanine ligase (Q2YUH1; by sequence model)
- Staphylococcus carnosus (strain TM300): ddl, D-alanine--D-alanine ligase (B9DMH1; by sequence model)
- Staphylococcus epidermidis (strain ATCC 12228 / FDA PCI 1200): ddl, D-alanine--D-alanine ligase (Q8CRP5; by sequence model)
- Staphylococcus epidermidis (strain ATCC 35984 / DSM 28319 / BCRC 17069 / CCUG 31568 / BM 3577 / RP62A): ddl, D-alanine--D-alanine ligase (Q5HMD8; by sequence model)
- Staphylococcus haemolyticus (strain JCSC1435): ddl, D-alanine--D-alanine ligase (Q4L7W2; by sequence model)
- Staphylococcus saprophyticus subsp. saprophyticus (strain ATCC 15305 / DSM 20229 / NCIMB 8711 / NCTC 7292 / S-41): ddl, D-alanine--D-alanine ligase (Q49Z31; by sequence model)
- Streptococcus agalactiae serotype III (strain NEM316): ddl, D-alanine--D-alanine ligase (Q8E640; by sequence model)
- Streptococcus agalactiae serotype Ia (strain ATCC 27591 / A909 / CDC SS700): ddl, D-alanine--D-alanine ligase (Q3K1T9; by sequence model)
- Streptococcus agalactiae serotype V (strain ATCC BAA-611 / 2603 V/R): ddl, D-alanine--D-alanine ligase (Q8E0G6; by sequence model)
- Streptococcus equi subsp. equi (strain 4047): ddl, D-alanine--D-alanine ligase (C0M8S4; by sequence model)
- Streptococcus equi subsp. zooepidemicus (strain H70): ddl, D-alanine--D-alanine ligase (C0MCV8; by sequence model)
- Streptococcus equi subsp. zooepidemicus (strain MGCS10565): ddl, D-alanine--D-alanine ligase (B4U1Z2; by sequence model)
- Streptococcus gordonii (strain Challis / ATCC 35105 / BCRC 15272 / CH1 / DL1 / V288): ddl, D-alanine--D-alanine ligase (A8AY66; by sequence model)
- Streptococcus mutans serotype c (strain ATCC 700610 / UA159): ddl, D-alanine--D-alanine ligase (P95803; by sequence model)
- Streptococcus pneumoniae (strain ATCC 700669 / Spain 23F-1): ddl, D-alanine--D-alanine ligase (B8ZM66; by sequence model)
- Streptococcus pneumoniae (strain ATCC BAA-255 / R6): ddl, D-alanine--D-alanine ligase (Q8DNV5; by sequence model)
- Streptococcus pneumoniae (strain CGSP14): ddl, D-alanine--D-alanine ligase (B2IRS6; by sequence model)
- Streptococcus pneumoniae (strain Hungary19A-6): ddl, D-alanine--D-alanine ligase (B1I733; by sequence model)
- Streptococcus pneumoniae (strain JJA): ddl, D-alanine--D-alanine ligase (C1CFP2; by sequence model)
- Streptococcus pneumoniae (strain P1031): ddl, D-alanine--D-alanine ligase (C1CM10; by sequence model)
- Streptococcus pneumoniae (strain Taiwan19F-14): ddl, D-alanine--D-alanine ligase (C1CST6; by sequence model)
- Streptococcus pneumoniae serotype 19F (strain G54): ddl, D-alanine--D-alanine ligase (B5E721; by sequence model)
- Streptococcus pneumoniae serotype 2 (strain D39 / NCTC 7466): ddl, D-alanine--D-alanine ligase (Q04J98; by sequence model)
- Streptococcus pneumoniae serotype 4 (strain ATCC BAA-334 / TIGR4): ddl, D-alanine--D-alanine ligase (P0CB57; by sequence model)
- Streptococcus pyogenes serotype M1: ddl, D-alanine--D-alanine ligase (Q99Z34; by sequence model)
- Streptococcus pyogenes serotype M12 (strain MGAS2096): ddl, D-alanine--D-alanine ligase (Q1JAX7; by sequence model)
- Streptococcus pyogenes serotype M12 (strain MGAS9429): ddl, D-alanine--D-alanine ligase (Q1JL27; by sequence model)
- Streptococcus pyogenes serotype M18 (strain MGAS8232): ddl, D-alanine--D-alanine ligase (Q8P0C4; by sequence model)
- Streptococcus pyogenes serotype M2 (strain MGAS10270): ddl, D-alanine--D-alanine ligase (Q1JG50; by sequence model)
- Streptococcus pyogenes serotype M28 (strain MGAS6180): ddl, D-alanine--D-alanine ligase (Q48SP8; by sequence model)
- Streptococcus pyogenes serotype M3 (strain ATCC BAA-595 / MGAS315): ddl, D-alanine--D-alanine ligase (P0DA50; by sequence model)
- Streptococcus pyogenes serotype M3 (strain SSI-1): ddl, D-alanine--D-alanine ligase (P0DA51; by sequence model)
- Streptococcus pyogenes serotype M4 (strain MGAS10750): ddl, D-alanine--D-alanine ligase (Q1J5W7; by sequence model)
- Streptococcus pyogenes serotype M49 (strain NZ131): ddl, D-alanine--D-alanine ligase (B5XM63; by sequence model)
- Streptococcus pyogenes serotype M5 (strain Manfredo): ddl, D-alanine--D-alanine ligase (A2RDW0; by sequence model)
- Streptococcus pyogenes serotype M6 (strain ATCC BAA-946 / MGAS10394): ddl, D-alanine--D-alanine ligase (Q5XB93; by sequence model)
- Streptococcus sanguinis (strain SK36): ddl, D-alanine--D-alanine ligase (A3CLS3; by sequence model)
- Streptococcus thermophilus (strain ATCC BAA-250 / LMG 18311): ddl, D-alanine--D-alanine ligase (Q5M355; by sequence model)
- Streptococcus thermophilus (strain ATCC BAA-491 / LMD-9): ddl, D-alanine--D-alanine ligase (Q03JC6; by sequence model)
- Streptococcus thermophilus (strain CNRZ 1066): ddl, D-alanine--D-alanine ligase (Q5LYJ2; by sequence model)
- Streptococcus uberis (strain ATCC BAA-854 / 0140J): ddl, D-alanine--D-alanine ligase (B9DUS0; by sequence model)
- Streptomyces avermitilis (strain ATCC 31267 / DSM 46492 / JCM 5070 / NBRC 14893 / NCIMB 12804 / NRRL 8165 / MA-4680): ddl, D-alanine--D-alanine ligase (Q82JS5; by sequence model)
- Streptomyces coelicolor (strain ATCC BAA-471 / A3(2) / M145): ddl, D-alanine--D-alanine ligase (Q9ZBR9)
- Streptomyces griseus subsp. griseus (strain JCM 4626 / CBS 651.72 / NBRC 13350 / KCC S-0626 / ISP 5235): ddl, D-alanine--D-alanine ligase (B1VYZ5; by sequence model)
- Stutzerimonas stutzeri (strain A1501) (Pseudomonas stutzeri): ddl, D-alanine--D-alanine ligase (A4VII0; by sequence model)
- Sulfurimonas denitrificans (strain ATCC 33889 / DSM 1251) (Thiomicrospira denitrificans (strain ATCC 33889 / DSM 1251)): ddl, D-alanine--D-alanine ligase (Q30R95; by sequence model)
- Sulfurovum sp. (strain NBC37-1): ddl, D-alanine--D-alanine ligase (A6Q6M8; by sequence model)
- Synechococcus elongatus (strain ATCC 33912 / PCC 7942 / FACHB-805) (Anacystis nidulans R2): ddl, D-alanine--D-alanine ligase (Q31KL4; by sequence model)
- Synechococcus sp. (strain ATCC 27144 / PCC 6301 / SAUG 1402/1) (Anacystis nidulans): ddl, D-alanine--D-alanine ligase (Q5N1A0; by sequence model)
- Synechococcus sp. (strain CC9311): ddl, D-alanine--D-alanine ligase (Q0IC71; by sequence model)
- Synechococcus sp. (strain CC9605): ddl, D-alanine--D-alanine ligase (Q3ALB5; by sequence model)
- Synechococcus sp. (strain CC9902): ddl, D-alanine--D-alanine ligase (Q3AV89; by sequence model)
- Synechococcus sp. (strain JA-2-3B'a(2-13)) (Cyanobacteria bacterium Yellowstone B-Prime): ddl, D-alanine--D-alanine ligase (Q2JJV2; by sequence model)
- Synechococcus sp. (strain JA-3-3Ab) (Cyanobacteria bacterium Yellowstone A-Prime): ddl, D-alanine--D-alanine ligase (Q2JXY2; by sequence model)
- Synechococcus sp. (strain RCC307): ddl, D-alanine--D-alanine ligase (A5GRJ7; by sequence model)
- Synechococcus sp. (strain WH7803): ddl, D-alanine--D-alanine ligase (A5GML7; by sequence model)
- Synechocystis sp. (strain ATCC 27184 / PCC 6803 / Kazusa): ddl, D-alanine--D-alanine ligase (P73632; by sequence model)
- Syntrophobacter fumaroxidans (strain DSM 10017 / MPOB): ddl, D-alanine--D-alanine ligase (A0LQR5; by sequence model)
- Syntrophomonas wolfei subsp. wolfei (strain DSM 2245B / Goettingen): ddl, D-alanine--D-alanine ligase (Q0AXT9; by sequence model)
- Syntrophotalea carbinolica (strain DSM 2380 / NBRC 103641 / GraBd1) (Pelobacter carbinolicus): ddl, D-alanine--D-alanine ligase (Q3A2G9; by sequence model)
- Thermoanaerobacter pseudethanolicus (strain ATCC 33223 / 39E) (Clostridium thermohydrosulfuricum): ddl, D-alanine--D-alanine ligase (B0KBI1; by sequence model)
- Thermoanaerobacter sp. (strain X514): ddl, D-alanine--D-alanine ligase (B0K485; by sequence model)
- Thermodesulfovibrio yellowstonii (strain ATCC 51303 / DSM 11347 / YP87): ddl, D-alanine--D-alanine ligase (B5YFT1; by sequence model)
- Thermosipho africanus (strain TCF52B): ddl, D-alanine--D-alanine ligase (B7IGP0; by sequence model)
- Thermosipho melanesiensis (strain DSM 12029 / CIP 104789 / BI429): ddl, D-alanine--D-alanine ligase (A6LKA2; by sequence model)
- Thermosynechococcus vestitus (strain NIES-2133 / IAM M-273 / BP-1): ddl, D-alanine--D-alanine ligase (Q8DLH0; by sequence model)
- Thermotoga maritima (strain ATCC 43589 / DSM 3109 / JCM 10099 / NBRC 100826 / MSB8): ddl, D-alanine--D-alanine ligase (P46805; by sequence model)
- Thermotoga petrophila (strain ATCC BAA-488 / DSM 13995 / JCM 10881 / RKU-1): ddl, D-alanine--D-alanine ligase (A5IKG2; by sequence model)
- Thermotoga sp. (strain RQ2): ddl, D-alanine--D-alanine ligase (B1L9P4; by sequence model)
- Thermus thermophilus (strain ATCC 27634 / DSM 579 / HB8): ddl, D-alanine--D-alanine ligase (Q5SHZ3; by sequence model)
- Thermus thermophilus (strain ATCC BAA-163 / DSM 7039 / HB27): ddl, D-alanine--D-alanine ligase (Q72IA9; by sequence model)
- Thiobacillus denitrificans (strain ATCC 25259 / T1): ddl, D-alanine--D-alanine ligase (Q3SMH0; by sequence model)
- Tolumonas auensis (strain DSM 9187 / NBRC 110442 / TA 4): ddl, D-alanine--D-alanine ligase (C4L8J2; by sequence model)
- Treponema denticola (strain ATCC 35405 / DSM 14222 / CIP 103919 / JCM 8153 / KCTC 15104): ddl, D-alanine--D-alanine ligase (Q73JN2; by sequence model)
- Treponema pallidum (strain DSM 117211 / Nichols): ddl, D-alanine--D-alanine ligase (O83676; by sequence model)
- Treponema pallidum subsp. pallidum (strain SS14): ddl, D-alanine--D-alanine ligase (B2S3Q9; by sequence model)
- Trichlorobacter lovleyi (strain ATCC BAA-1151 / DSM 17278 / SZ) (Geobacter lovleyi): ddl, D-alanine--D-alanine ligase (B3E3X9; by sequence model)
- Trichodesmium erythraeum (strain IMS101): ddl, D-alanine--D-alanine ligase (Q10X06; by sequence model)
- Trichormus variabilis (strain ATCC 29413 / PCC 7937) (Anabaena variabilis): ddl, D-alanine--D-alanine ligase (Q3MGA0; by sequence model)
- Tropheryma whipplei (strain TW08/27) (Whipple's bacillus): ddl, D-alanine--D-alanine ligase (Q83I36; by sequence model)
- Tropheryma whipplei (strain Twist) (Whipple's bacillus): ddl, D-alanine--D-alanine ligase (Q83G28; by sequence model)
- Verminephrobacter eiseniae (strain EF01-2): ddl, D-alanine--D-alanine ligase (A1WRL3; by sequence model)
- Vesicomyosocius okutanii subsp. Calyptogena okutanii (strain HA): ddl, D-alanine--D-alanine ligase (A5CW55; by sequence model)
- Vibrio atlanticus (strain LGP32) (Vibrio splendidus (strain Mel32)): ddl, D-alanine--D-alanine ligase (B7VRZ7; by sequence model)
- Vibrio campbellii (strain ATCC BAA-1116): ddl, D-alanine--D-alanine ligase (A7N512; by sequence model)
- Vibrio cholerae serotype O1 (strain ATCC 39315 / El Tor Inaba N16961): ddl, D-alanine--D-alanine ligase (Q9KM17; by sequence model)
- Vibrio cholerae serotype O1 (strain ATCC 39541 / Classical Ogawa 395 / O395): ddl, D-alanine--D-alanine ligase (A5F083; by sequence model)
- Vibrio cholerae serotype O1 (strain M66-2): ddl, D-alanine--D-alanine ligase (C3LVI8; by sequence model)
- Vibrio parahaemolyticus serotype O3:K6 (strain RIMD 2210633): ddl, D-alanine--D-alanine ligase (Q87HS0; by sequence model)
- Vibrio vulnificus (strain CMCP6): ddl, D-alanine--D-alanine ligase (Q8D781; by sequence model)
- Vibrio vulnificus (strain YJ016): ddl, D-alanine--D-alanine ligase (Q7ME85; by sequence model)
- Wigglesworthia glossinidia brevipalpis: ddl, D-alanine--D-alanine ligase (Q8D2Y5; by sequence model)
- Wolbachia pipientis subsp. Culex pipiens (strain wPip): ddl, D-alanine--D-alanine ligase (B3CPK8; by sequence model)
- Wolbachia pipientis wMel: ddl, D-alanine--D-alanine ligase (Q73IQ8; by sequence model)
- Wolbachia sp. subsp. Brugia malayi (strain TRS): ddl, D-alanine--D-alanine ligase (Q5GS66; by sequence model)
- Wolbachia sp. subsp. Drosophila simulans (strain wRi): ddl, D-alanine--D-alanine ligase (C0R5F9; by sequence model)
- Wolinella succinogenes (strain ATCC 29543 / DSM 1740 / CCUG 13145 / JCM 31913 / LMG 7466 / NCTC 11488 / FDC 602W) (Vibrio succinogenes): ddl, D-alanine--D-alanine ligase (Q7MA71; by sequence model)
- Xanthobacter versatilis: ddl, D-alanine--D-alanine ligase (A7IC40; by sequence model)
- Xanthomonas campestris pv. campestris (strain ATCC 33913 / DSM 3586 / NCPPB 528 / LMG 568 / P 25): ddlB, D-alanine--D-alanine ligase B (Q8PCJ8; by sequence model); ddlA, D-alanine--D-alanine ligase A (Q8PDW3; by sequence model)
- Xanthomonas citri pv. citri (strain 306): ddl, D-alanine--D-alanine ligase (Q8PPA6; by sequence model)
- Xylella fastidiosa (strain 9a5c): ddl, D-alanine--D-alanine ligase (Q9PF79; by sequence model)
- Xylella fastidiosa (strain Temecula1 / ATCC 700964): ddl, D-alanine--D-alanine ligase (Q87AG1; by sequence model)
- Yersinia pestis: ddl, D-alanine--D-alanine ligase (Q8ZIE7; by sequence model)
- Yersinia pestis (strain Pestoides F): ddl, D-alanine--D-alanine ligase (A4TQ81; by sequence model)
- Yersinia pestis bv. Antiqua (strain Angola): ddl, D-alanine--D-alanine ligase (A9R122; by sequence model)
- Yersinia pestis bv. Antiqua (strain Antiqua): ddl, D-alanine--D-alanine ligase (Q1C216; by sequence model)
- Yersinia pestis bv. Antiqua (strain Nepal516): ddl, D-alanine--D-alanine ligase (Q1CMM5; by sequence model)
- Yersinia pseudotuberculosis serotype I (strain IP32953): ddl, D-alanine--D-alanine ligase (Q66EK3; by sequence model)
- Yersinia pseudotuberculosis serotype IB (strain PB1/+): ddl, D-alanine--D-alanine ligase (B2K4E8; by sequence model)
- Yersinia pseudotuberculosis serotype O:1b (strain IP 31758): ddl, D-alanine--D-alanine ligase (A7FM64; by sequence model)
- Yersinia pseudotuberculosis serotype O:3 (strain YPIII): ddl, D-alanine--D-alanine ligase (B1JK79; by sequence model)
- Zymomonas mobilis subsp. mobilis (strain ATCC 31821 / ZM4 / CP4): ddl, D-alanine--D-alanine ligase (Q9RNM9; by sequence model)

Literature: PMID:11699883, PMID:17015835, PMID:23286234, PMID:20956591, PMID:8807826
